A compound

[Properties]
* Formula: C7H6Cl2O4
* Exact mass: 223.9643
* Mol weight: 225.02

[Reactions]
* 4,6-Dichloro-3-methylcatechol + Oxygen <=> this compound (R09214, EC 1.13.11.-)
* this compound <=> 3,5-Dichloro-2-methylmuconolactone (R09215, EC 5.5.1.7)
* this compound <=> 2-Chloro-5-methyl-cis-dienelactone + Hydrochloric acid (R09221, EC 5.5.1.7)

[Pathways]
* Toluene degradation (map00623)
* Microbial metabolism in diverse environments (map01120)

The compound described above: 3,5-Dichloro-2-methylmuconate
KEGG compound C18303

[Cross-references]
* PubChem: 103061485
* ChEBI: 81654
